gluconeogenesis III

Organisms with evidence: Mycolicibacterium smegmatis, Methanothermobacter thermautotrophicus str. Delta H, Homo sapiens, Aspergillus terreus, Methanococcus maripaludis, Arabidopsis thaliana, Methylorubrum extorquens AM1, Medicago sativa, Sus scrofa, Mytilus trossulus, Mycobacterium tuberculosis H37Rv, Triticum aestivum, Escherichia coli str. K-12 substr. MG1655, Ascaris suum, Mytilus galloprovincialis, Pyrococcus furiosus, Saccharomyces cerevisiae, Hevea brasiliensis, Synechococcus elongatus PCC 7942 = FACHB-805, Streptococcus mutans, Mycoplasmoides pneumoniae M129, Lactiplantibacillus plantarum, Thermotoga maritima, [Candida] boidinii, Spinacia oleracea, Lactobacillus delbrueckii subsp. bulgaricus, Synechocystis sp. PCC 6803, Pinus sylvestris, Solanum tuberosum, Ogataea angusta, Heyndrickxia coagulans, Lactococcus lactis, Methanocaldococcus jannaschii, Pyrococcus woesei, Enterococcus faecalis, Bifidobacterium bifidum, Sulfurisphaera tokodaii, Limosilactobacillus fermentum, Giardia duodenalis
Source: MetaCyc

Reaction steps:
1. pyruvate + hydrogencarbonate + ATP => H+ + oxaloacetate + ADP + phosphate (EC 6.4.1.1; PYRUVATE-CARBOXYLASE-RXN)
   enzyme: pyruvate carboxylase [Mycobacterium smegmatis], encoded by pyc (Q9F843); cofactors: biotin; activated by Mg2+ (allosteric), acetyl-CoA (allosteric), Co2+ (allosteric), Mn2+ (allosteric); inhibited by L-aspartate
   enzyme: pyruvate carboxylase [Methanothermobacter thermautotrophicus], encoded by pycA (MTH_1917) + pycB (MTH_1107); cofactors: biotin; activated by Mg2+ (allosteric); inhibited by 2-oxoglutarate, ADP
   enzyme: pyruvate carboxylase [Homo sapiens], encoded by PC (P11498); located in mitochondrial lumen, mitochondrion, cytoplasm
   enzyme: pyruvate carboxylase [Aspergillus terreus], encoded by pyc (O93918); cofactors: biotin
   enzyme: pyruvate carboxylase [Methanococcus maripaludis], encoded by picB (Q6M0D1) + picA (Q6M0D0)
2. (S)-malate + NAD+ <=> oxaloacetate + NADH + H+ (EC 1.1.1.37; MALATE-DEH-RXN)
   enzyme: malate dehydrogenase [Arabidopsis thaliana], encoded by AT5G09660 (At5g09660), AT1G53240 (At1g53240), AT2G22780 (At2g22780)
   enzyme: malate dehydrogenase (NAD-linked) [Methylobacterium extorquens], encoded by mdh (MexAM1_META1p1537)
   enzyme: malate dehydrogenase (NAD) [Arabidopsis thaliana], encoded by At3G47520 (At3g47520); located in chloroplast
   enzyme: malate dehydrogenase (NAD) [Medicago sativa], encoded by cMDH (O48905); located in cytosol
   enzyme: malate dehydrogenase [Sus scrofa], encoded by MDH1 (P11708)
   enzyme: malate dehydrogenase [Mytilus trossulus], encoded by cmdh (Q3S893)
   enzyme: malate dehydrogenase [Mycobacterium tuberculosis], encoded by mdh (Rv1240)
   enzyme: malate dehydrogenase [Homo sapiens], encoded by MDH1 (P40925)
   enzyme: malate dehydrogenase (NAD), gene not recorded
   enzyme: malate dehydrogenase [Triticum aestivum], encoded by cyMDH (A3KLL4); located in cytosol
   enzyme: malate dehydrogenase [Escherichia coli], encoded by mdh (b3236); located in membrane, cytosol
   enzyme: malate dehydrogenase, gene not recorded
   enzyme: malate dehydrogenase [Homo sapiens], encoded by MDH2 (P40926); located in mitochondrial lumen
3. oxaloacetate + GTP <=> CO2 + phosphoenolpyruvate + GDP (EC 4.1.1.32; 4.1.1.32-RXN)
   enzyme: phosphoenolpyruvate carboxykinase (GTP), gene not recorded
   enzyme: phosphoenolpyruvate carboxykinase (GTP) [Ascaris suum], encoded by PEPCK (Q05893); cofactors: Mn2+; inhibited by ATP (competitive), ITP (competitive); located in cytosol
   enzyme: phosphoenolpyruvate carboxykinase (GTP) [Homo sapiens], encoded by PCK1 (P35558); located in cytosol
   enzyme: Phosphoenolpyruvate carboxykinase [Homo sapiens], encoded by PCK2 (Q16822); located in mitochondrion
   enzyme: phosphoenolpyruvate carboxykinase (GTP) [Mytilus galloprovincialis], encoded by JN595866
4. phosphoenolpyruvate + H2O <=> 2-phospho-D-glycerate (EC 4.2.1.11; 2PGADEHYDRAT-RXN)
   enzyme: phosphoglycerate enolase [Homo sapiens], encoded by ENO2 (P09104), ENO3 (P13929), ENO1 (P06733); located in cytosol
   enzyme: enolase [Pyrococcus furiosus], encoded by eno (PF0215); cofactors: Mn2+, Mg2+; inhibited by citrate (competitive), D-threo-isocitrate
   enzyme: enolase [Saccharomyces cerevisiae], encoded by ENO2 (YHR174W)
   enzyme: enolase, gene not recorded (protein cytosolic enolase); activated by Mg2+; inhibited by diphosphate (competitive), Ni2+ (competitive), 2-phosphoglycolate (competitive), fluoride, Ca2+ (noncompetitive)
   enzyme: enolase, gene not recorded (protein Eno); cofactors: Mg2+; inhibited by phosphate (competitive), fluoride (competitive)
   enzyme: enolase [Hevea brasiliensis], encoded by ENO1 (Q9LEJ0)
   enzyme: enolase [Synechococcus elongatus], encoded by eno (Synpcc7942_0639)
   enzyme: enolase, gene not recorded
   enzyme: phosphopyruvate hydratase [Methanothermobacter thermautotrophicus], encoded by eno (MTH_43)
   enzyme: enolase [Escherichia coli], encoded by eno (b2779); cofactors: Mg2+; inhibited by fluoride; located in cytosol, extracellular space, cytoskeleton
   enzyme: enolase [Streptococcus mutans], encoded by eno (SMU_1247); activated by Mg2+ (allosteric); inhibited by fluoride (competitive), fluoride (noncompetitive), acidulated phosphate fluoride (competitive)
   enzyme: enolase [Mycoplasma pneumoniae], encoded by eno (MPN_606)
   enzyme: enolase [Lactobacillus plantarum], encoded by eno (Q5NJY7)
   enzyme: enolase [Arabidopsis thaliana], encoded by LOC2 (At2g36530); located in cytoplasm
   enzyme: enolase, gene not recorded (protein plastidic enolase); activated by Mg2+; inhibited by Ca2+ (competitive), 2-phosphoglycolate (competitive), diphosphate (competitive), fluoride, Ni2+ (competitive)
   enzyme: enolase [Thermotoga maritima], encoded by eno; located in cytosol
   enzyme: enolase [Methylobacterium extorquens], encoded by eno
5. 2-phospho-D-glycerate <=> 3-phospho-D-glycerate (EC 5.4.2.11; RXN-15513)
   enzyme: 2,3-bisphosphoglycerate-dependent phosphoglycerate mutase [Saccharomyces cerevisiae], encoded by GPM1 (YKL152C); cofactors: 2,3-diphospho-D-glycerate
   enzyme: 2,3-bisphosphoglycerate-dependent phosphoglycerate mutase [Homo sapiens], encoded by BPGM (P07738), PGAM2 (P15259); cofactors: 2,3-diphospho-D-glycerate
   enzyme: 2,3-bisphosphoglycerate-dependent phosphoglycerate mutase [Homo sapiens], encoded by PGAM1 (CDABP0006); cofactors: 2,3-diphospho-D-glycerate; located in cytosol
   enzyme: phosphoglycerate mutase [Escherichia coli], encoded by gpmA (b0755); cofactors: 2,3-diphospho-D-glycerate; inhibited by vanadate, phosphate, K+; located in cytosol
   enzyme: 2,3-bisphosphoglycerate-dependent phosphoglycerate mutase [Thermotoga maritima], encoded by apgM (TM_1774); cofactors: 2,3-diphospho-D-glycerate
6. 3-phospho-D-glycerate + ATP <=> 3-phospho-D-glyceroyl phosphate + ADP (EC 2.7.2.3; PHOSGLYPHOS-RXN)
   enzyme: phosphoglycerate kinase [Homo sapiens], encoded by PGK2 (P07205); located in cytosol
   enzyme: phosphoglycerate kinase [Escherichia coli], encoded by pgk (b2926); cofactors: Mg2+; located in cytosol
   enzyme: phosphoglycerate kinase [Candida boidinii], encoded by PGK (Q5KTR2)
   enzyme: phosphoglycerate kinase [Thermotoga maritima], encoded by pgk (TM_0689); located in cytosol
   enzyme: 3-phosphoglycerate kinase, gene not recorded (protein cytosolic 3-phosphoglycerate kinase); inhibited by ATP
   enzyme: phosphoglycerate kinase [Mycoplasma pneumoniae], encoded by pgk (MPN_429); located in cytosol
   enzyme: phosphoglycerate kinase [Homo sapiens], encoded by PGK1 (MIG10)
   enzyme: 3-phosphoglycerate kinase [Spinacia oleracea], encoded by PGK1 (P29409); inhibited by ATP; located in chloroplast
   enzyme: phosphoglycerate kinase [Lactobacillus delbrueckii], encoded by pgk (O32756)
   enzyme: phosphoglycerate kinase [Synechocystis sp. PCC 6803], encoded by pgk; located in cytosol
7. H+ + 3-phospho-D-glyceroyl phosphate + NADH <=> D-glyceraldehyde 3-phosphate + phosphate + NAD+ (EC 1.2.1.12; GAPOXNPHOSPHN-RXN)
   enzyme: glyceraldehyde-3-phosphate dehydrogenase [Thermotoga maritima], encoded by gap (TM_0688); inhibited by L-glyceraldehyde 3-phosphate (allosteric), arsenate (allosteric), D-glyceraldehyde 3-phosphate (allosteric); located in cytosol
   enzyme: NAD-dependent glyceraldehyde-3-phosphate dehydrogenase [Pinus sylvestris], encoded by GapCp1 (O65876); located in chloroplast
   enzyme: glyceraldehyde-3-phosphate dehydrogenase [Mycoplasma pneumoniae], encoded by gapA (MPN_430); located in cytosol
   enzyme: glyceraldehyde 3-phosphate dehydrogenase [Arabidopsis thaliana], encoded by GapA-1 (At3g26650)
   enzyme: NAD+-dependent glyceraldehyde-3-phosphate dehydrogenase [Streptococcus mutans], encoded by gapC (Q8DVV3); inhibited by NADH (competitive), β-D-fructose 1,6-bisphosphate (competitive), cyclic-AMP (competitive), AMP (competitive), ADP (competitive), ATP (competitive), phosphoenolpyruvate (noncompetitive)
   enzyme: glyceraldehyde 3-phosphate dehydrogenase [Solanum tuberosum], encoded by GAPC (Q8LK04)
   enzyme: glyceraldehyde-3-phosphate dehydrogenase, gene not recorded (protein GAP)
   enzyme: glyceraldehyde-3-phosphate dehydrogenase [Lactobacillus delbrueckii], encoded by gap (O32755)
   enzyme: glyceraldehyde-3-phosphate dehydrogenase [Escherichia coli], encoded by gapA (b1779); activated by arsenate; inhibited by iodoacetate; located in cytosol
   enzyme: glyceraldehyde 3-phosphate dehydrogenase, gene not recorded (protein glyceraldehyde 3-phosphate dehydrogenase subunit); inhibited by Cu2+, Hg2+, p-chloromercuribenzoate, iodoacetamide
   enzyme: glyceraldehyde-3-phosphate dehydrogenase [Ogataea angusta], encoded by GPD (HPODL_04957)
   enzyme: glyceraldehyde-3-phosphate dehydrogenase [Homo sapiens], encoded by GAPDHS (HSD-35)
   enzyme: NAD-dependent glyceraldehyde-3-phosphate dehydrogenase, gene not recorded; inhibited by NADH (competitive), 2,3-diphospho-D-glycerate (competitive)
   enzyme: glyceraldehyde-3-phosphate dehydrogenase [Homo sapiens], encoded by GAPDH (CDABP0047); located in cytoplasm
   enzyme: glyceraldehyde-3-phosphate dehydrogenase [Bacillus coagulans], encoded by gap
8. D-glyceraldehyde 3-phosphate <=> glycerone phosphate (EC 5.3.1.1; TRIOSEPISOMERIZATION-RXN)
   enzyme: triosephosphate isomerase [Lactococcus lactis], encoded by tpiA (LL1134)
   enzyme: D-glyceraldehyde-3-phosphate aldose-ketose-isomerase [Methanocaldococcus jannaschii], encoded by tpiA (MJ1528)
   enzyme: triosephosphate isomerase [Lactobacillus delbrueckii], encoded by tpiA (O32757)
   enzyme: triose phosphate isomerase, gene not recorded (protein cytosolic triose phosphate isomerase); inhibited by β-D-fructose 1,6-bisphosphate, 2-phosphoglycolate, succinate, ATP, citrate, 2-phospho-D-glycerate (competitive), 2,3-diphospho-D-glycerate (competitive), β-D-glucose 6-phosphate, β-D-fructofuranose 6-phosphate, 3-phospho-D-glycerate (competitive), α-D-glucopyranose 1-phosphate, phosphoenolpyruvate (competitive), chloroacetol-phosphate (irreversible)
   enzyme: triosephosphate isomerase [Methanothermobacter thermautotrophicus], encoded by tpiA (MTH_1041)
   enzyme: triosephosphate isomerase [Thermotoga maritima], encoded by pgk (TM_0689); located in cytosol
   enzyme: triosephosphate isomerase [Synechocystis sp. PCC 6803], encoded by tpiA (Q95554)
   enzyme: triosephosphate isomerase [Homo sapiens], encoded by TPI1 (P60174)
   enzyme: triose phosphate isomerase [Pyrococcus woesei], encoded by tpiA (P62003)
   enzyme: triosephosphate isomerase [Mycoplasma pneumoniae], encoded by tpiA (MPN_629)
   enzyme: triosephosphate isomerase, gene not recorded (protein cytosolic triosephosphate isomerase); inhibited by iodoacetate, arsenate (competitive), 2-phosphoglycolate (competitive), copper sulfate, p-hydroxymercuribenzoate
   enzyme: triose-phosphate isomerase [Arabidopsis thaliana], encoded by CTIMC (At3g55440); inhibited by glutathione disulfide
   enzyme: triosephosphate isomerase, gene not recorded (protein plastidic triosephosphate isomerase); inhibited by p-hydroxymercuribenzoate, copper sulfate, iodoacetate, arsenate (competitive), 2-phospho-D-glycerate (competitive)
   enzyme: triose-phosphate isomerase [Escherichia coli], encoded by tpiA (b3919); inhibited by 2-phosphoglycolate (competitive); located in cytosol
9. glycerone phosphate + D-glyceraldehyde 3-phosphate <=> β-D-fructose 1,6-bisphosphate (EC 4.1.2.13; F16ALDOLASE-RXN)
   enzyme: fructose-1,6-bisphosphate aldolase, gene not recorded (protein cytosolic fructose-bisphosphate aldolase)
   enzyme: D-fructose-1,6-bisphosphate D-glyceraldehyde-3-phosphate-lyase (glycerone-phosphate-forming) [Methanocaldococcus jannaschii], encoded by MJ1585
   enzyme: fructose-1,6-bisphosphate aldolase, gene not recorded (protein fructose-1,6-bisphosphate aldolase subunit); inhibited by D-ribose 5-phosphate (competitive), AMP (competitive), ADP (competitive), ATP
   enzyme: fructose bisphosphate aldolase, gene not recorded (protein fructose bisphosphate aldolase subunit); inhibited by EDTA
   enzyme: fructose-bisphosphate aldolase [Homo sapiens], encoded by ALDOC (P09972), ALDOA (P04075)
   enzyme: fructose-1,6-bisphosphate aldolase [Spinacia oleracea], encoded by FBA2 (P16096); located in chloroplast
   enzyme: fructose-1,6-bisphosphate aldolase, gene not recorded; activated by D-ribose 5-phosphate; inhibited by L-dehydro-ascorbate, phosphoenolpyruvate, D-gluconate 6-phosphate
   enzyme: fructose-bisphosphate aldolase, gene not recorded
   enzyme: fructose bisphosphate aldolase [Escherichia coli], encoded by fbaA (b2925); cofactors: Zn2+; activated by ammonium, K+; inhibited by Ni2+, EDTA; located in cell wall (sensu Gram-negative Bacteria), inner membrane (sensu Gram-negative Bacteria), cytosol
   enzyme: fructose-1,6-bisphosphate aldolase [Methanocaldococcus jannaschii], encoded by aroA' (MJ0400)
   enzyme: fructose-bisphosphate aldolase, gene not recorded; cofactors: Zn2+
   enzyme: fructose-1,6-bisphosphate aldolase [Spinacia oleracea], encoded by FBA1 (P29356); located in cytosol
   enzyme: fructose-bisphosphate aldolase [Escherichia coli], encoded by fbaB (b2097); activated by citrate; inhibited by borohydride (irreversible); located in cytosol
   enzyme: fructose-1,6-bisphosphate aldolase [Pyrococcus furiosus], encoded by fba (PF1956); activated by citrate
   enzyme: D-fructose 1,6-bisphosphate aldolase, gene not recorded (protein fructose-1,6-biphosphate aldolase); inhibited by glycerone phosphate (competitive)
   enzyme: fructose-bisphosphate aldolase [Mycoplasma pneumoniae], encoded by fba (MPN_025)
   enzyme: fructose-bisphosphate aldolase [Homo sapiens], encoded by ALDOB (P05062); located in cytoplasm
   enzyme: fructose-bisphosphate aldolase [Enterococcus faecalis], encoded by fba
   enzyme: fructose-bisphosphate aldolase [Synechocystis sp. PCC 6803], encoded by fbaA (sll0018), fbaB (slr0943)
   follows step 7
10. β-D-fructose 1,6-bisphosphate + H2O => β-D-fructofuranose 6-phosphate + phosphate (EC 3.1.3.11; F16BDEPHOS-RXN)
   enzyme: fructose-1,6-bisphosphatase [Arabidopsis thaliana], encoded by FINS1 (At1g43670); located in cytoplasm, nucleus
   enzyme: fructose-1,6-bisphosphatase [Escherichia coli], encoded by fbp (b4232); cofactors: Mg2+; activated by sulfate, citrate, phosphoenolpyruvate; inhibited by β-D-glucose 6-phosphate, β-D-fructose 2,6-bisphosphate (competitive), phosphoenolpyruvate, AMP (noncompetitive); located in cytosol
   enzyme: fructose-1,6-bisphosphatase [Homo sapiens], encoded by FBP1 (P09467), FBP2 (O00757)
   enzyme: fructose 1,6-bisphosphatase [Synechocystis sp. PCC 6803], encoded by slr2094; inhibited by AMP
   enzyme: fructose-1,6-bisphosphatase [Escherichia coli], encoded by glpX (b3925); cofactors: Mn2+; activated by phosphoenolpyruvate; inhibited by phosphate (competitive), ADP, Li+; located in cytosol
   enzyme: fructose 1,6-bisphosphatase [Arabidopsis thaliana], encoded by HCEF1 (At3g54050); located in chloroplast stroma, chloroplast
   enzyme: fructose-1,6-biphosphate phosphatase [Escherichia coli], encoded by phoA (b0383); located in periplasm (sensu Gram-negative Bacteria)
   enzyme: fructose 1,6-bisphosphatase [Escherichia coli], encoded by ybhA (b0766); cofactors: Mg2+; located in cytosol
   enzyme: fructose-1,6-bisphosphatase [Escherichia coli], encoded by yggF (b2930); cofactors: Mn2+; activated by L-dithiothreitol; inhibited by phosphate, Li+, potassium chloride, ATP; located in cytosol
   enzyme: fructose 1,6-bisphosphatase [Synechocystis sp. PCC 6803], encoded by fbp (slr0952)
11. β-D-fructofuranose 6-phosphate <=> α-D-glucose 6-phosphate (EC 5.3.1.9; PGLUCISOM-RXN)
   enzyme: phosphoglucose isomerase [Arabidopsis thaliana], encoded by PGI1 (At4g24620); located in plastid
   enzyme: glucose-6-phosphate isomerase [Escherichia coli], encoded by pgi (b4025); inhibited by phosphoenolpyruvate (competitive), D-gluconate 6-phosphate; located in cytosol
   enzyme: phosphohexose isomerase, gene not recorded; inhibited by Hg2+, Ni2+, Sr2+, Zn2+, Cd2+, D-gluconate 6-phosphate (competitive), D-ribulose 5-phosphate (competitive), D-ribose 5-phosphate (competitive)
   enzyme: glucose-6-phosphate isomerase [Saccharomyces cerevisiae], encoded by PGI1 (YBR196C)
   enzyme: glucose-6-phosphate isomerase, gene not recorded (protein cytosolic glucose-6-phosphate isomerase)
   enzyme: glucose-6-phosphate isomerase [Spinacia oleracea], encoded by GPIS; located in cytoplasm
   enzyme: glucose-6-phosphate isomerase [Bifidobacterium bifidum], encoded by pgi
   enzyme: glucose-6-phosphate isomerase [Sulfolobus tokodaii], encoded by ST0242 (STK_02420)
   enzyme: glucose-6-phosphate isomerase [Lactobacillus fermentum], encoded by fruI (Q83XM3)
   enzyme: glucose-6-phosphate isomerase [Lactococcus lactis], encoded by pgi (LL2168)
   enzyme: glucose-6-phosphate isomerase [Homo sapiens], encoded by GPI (P06744)
   enzyme: glucose-6-phosphate isomerase [Mycoplasma pneumoniae], encoded by pgi (MPN_250); located in cytosol
   enzyme: glucose-6-phosphate isomerase [Giardia intestinalis], encoded by GL50803_9115 (E2RTY6)
   enzyme: glucose-6-phosphate isomerase [Pyrococcus furiosus], encoded by pgiA (PF0196)
   enzyme: glucose-6-phosphate isomerase [Thermotoga maritima], encoded by pgi (TM_1385)
   enzyme: glucose-6-phosphate isomerase [Mycobacterium tuberculosis], encoded by pgi (Rv0946c); located in inner membrane (sensu Actinobacteria), cytosol
12. D-glucopyranose 6-phosphate + H2O => D-glucopyranose + phosphate (EC 3.1.3.58, 3.1.3.9; RXN66-526)
   enzyme: glucose-6-phosphatase [Homo sapiens], encoded by G6PC2 (Q9NQR9), G6PC3 (Q9BUM1)
   enzyme: glucose-6-phosphatase [Homo sapiens], encoded by G6PC (P35575); located in endoplasmic reticulum lumen, membrane, endoplasmic reticulum

Genes (78): pyc, pycA, pycB, PC, picB, picA, AT5G09660, mdh, At3G47520, cMDH, MDH1, cmdh, AT1G53240, cyMDH, AT2G22780, MDH2, PEPCK, PCK1, PCK2, JN595866, ENO2, eno, ENO1, ENO3, LOC2, GPM1, BPGM, PGAM1, gpmA, apgM, PGAM2, PGK2, pgk, PGK, PGK1, gap, GapCp1, gapA, GapA-1, gapC, GAPC, GPD, GAPDHS, GAPDH, tpiA, TPI1, CTIMC, MJ1585, ALDOC, FBA2, ALDOA, fbaA, aroA', FBA1, fbaB, fba, ALDOB, FINS1, fbp, FBP1, slr2094, FBP2, glpX, HCEF1, phoA, ybhA, yggF, PGI1, pgi, GPIS, ST0242, fruI, GPI, GL50803_9115, pgiA, G6PC2, G6PC3, G6PC

Identifier: PWY66-399
Pathway class: Gluconeogenesis
Linked pathways: pyruvate -> L-alanine + 2-oxoglutarate <=> pyruvate + L-glutamate -> (S)-lactate + NAD+ <=> pyruvate + NADH + H+; D-glucopyranose 6-phosphate -> glycogen biosynthesis II (from UDP-D-Glucose)
Expected taxonomic range: Metazoa
